Curated chemical-gene interactions, Comparative Toxicogenomics Database
Organism: Sus scrofa

The compound results in increased expression of protein:
- GCLC, HMOX1, SOD1, TXNRD1 (PMID 24512358)
- ATP1A1 (PMID 28438630)

Interactions in context:
- 3,4-Dichloro-N-methyl-N-(2-(1-pyrrolidinyl)-cyclohexyl)-benzeneacetamide, (trans)-Isomer inhibits the reaction [AGT protein results in increased secretion of the compound] (PMID 22100847)
- AGT protein results in increased secretion of the compound (PMID 22100847)
- Enkephalin, D-Penicillamine (2,5)- inhibits the reaction [AGT protein results in increased secretion of the compound] (PMID 22100847)
- 1,2-bis(2-aminophenoxy)ethane N,N,N',N'-tetraacetic acid acetoxymethyl ester inhibits the reaction [the compound results in increased activity of NFE2L2 protein] (PMID 24512358)
- 3-benzyl-7-(2-benzoxazolyl)thio-1,2,3-triazolo(4,5-d)pyrimidine inhibits the reaction [the compound results in increased activity of NFE2L2 protein] (PMID 24512358)
- acetovanillone inhibits the reaction [the compound results in increased activity of NFE2L2 protein] (PMID 24512358)
- Acetylcysteine inhibits the reaction [the compound results in increased activity of NFE2L2 protein] (PMID 24512358)
- the compound results in increased expression of and results in increased activity of NFE2L2 protein (PMID 24512358)
- diphenyleneiodonium inhibits the reaction [the compound results in increased activity of NFE2L2 protein] (PMID 24512358)
- Eplerenone inhibits the reaction [the compound results in increased activity of NFE2L2 protein] (PMID 24512358)
- Ro 32-0432 inhibits the reaction [the compound results in increased activity of NFE2L2 protein] (PMID 24512358)
- tempol inhibits the reaction [the compound results in increased activity of NFE2L2 protein] (PMID 24512358)
- Thioctic Acid inhibits the reaction [the compound results in increased activity of NFE2L2 protein] (PMID 24512358)
- W 7 inhibits the reaction [the compound results in increased activity of NFE2L2 protein] (PMID 24512358)

Effects on cell and tissue processes:
- the compound results in increased cellular response to DNA damage stimulus, in Kidney Tubules, Proximal, Cell Line (PMID 24512358)
- sulforaphane inhibits the reaction [the compound results in increased cellular response to DNA damage stimulus], in Kidney Tubules, Proximal, Cell Line (PMID 24512358)
- the compound results in increased glutathione biosynthetic process, in Kidney Tubules, Proximal, Cell Line (PMID 24512358)
- the compound results in increased positive regulation of viral life cycle, in Testis, Epithelial Cells, Cell Line (PMID 28438630)
- the compound results in increased reactive oxygen species biosynthetic process, in Kidney Tubules, Proximal, Cell Line (PMID 24512358)

Compound: Aldosterone (MeSH D000450)
